Organism: Mesomycoplasma hyopneumoniae (strain 232) (Mycoplasma hyopneumoniae)

Sub-pathway: UDP from UMP (UMPK route)
Step 1 of 1: Uridylate kinase, gene pyrH (mhp552), UniProt Q600A4, EC 2.7.4.22
  UMP + ATP = UDP + ADP [RHEA:24400]
  Regulation: Inhibited by UTP.
  Location: Cytoplasm
  Evidence for the pathway: by sequence model

Pathway: CTP biosynthesis via de novo pathway (pyrimidine metabolism) in Mesomycoplasma hyopneumoniae (strain 232) (Mycoplasma hyopneumoniae).
